Organism: Homo sapiens
Source: HGNC, functional category of intercellular communication
Parent category: ligand

Members (43):
- CXCL8, IL10, IL11, IL12A, IL12B, IL13, IL15, IL16, IL17A, IL17B, IL17C, IL17D, IL17F, IL18, IL19, IL1A, IL1B, IL1F10, IL1RN, IL2, IL20, IL21, IL22, IL23A, IL24, IL25, IL26, IL27, IL3, IL31, IL32, IL33, IL34, IL36A, IL36B, IL36G, IL36RN, IL37, IL4, IL5, IL6, IL7, IL9

Category: interleukin